Causal activity model. Organism: Danio rerio.

1. activity of sec14l8 [mutant phenotype: PMID 30962435]
   is causally upstream of or within, positive effect (+) step 2 (angioblast cell migration from lateral mesoderm to midline) [mutant phenotype: PMID 30962435]

2. angioblast cell migration from lateral mesoderm to midline
   part of: vasculature development [PMID 30962435]

Gene products: sec14l8

Model: ZDB-PUB-190419-5 sec14l8 and vasculature development